Mitochondrial uncoupling proteins
Organism: Homo sapiens
Source: scConnect, family

Members (6):
- SLC25A14, SLC25A27, SLC25A30, UCP1, UCP2, UCP3